Pathway figure: Mechanistic illustration of rolipram-induced cAMP-PKA activation in the therapeutic of PTSD-like behaviors exacerbated by alcohol exposure
Paper: The regulation and mechanism of the cAMP-PKA pathway on PTSD-like behaviors exacerbated by alcohol exposure. Shuang Zhao, et al. Front Pharmacol. 2025;16(NA). PMC12122473, F6
Automatic matches of the figure's words to Homo sapiens gene names (unchecked): SMS, TBX4, SEPHS1, PDSS1, MICE, GRIN1, GRIN2A, GRIN2B, GRIN2C, GRIN2D, GRIN3A, GRIN3B, DLG4, PDE4A, PDE4B, PDE4C, PDE4D, PRKAR1A, PRKAR1B, PRKAR2A, PRKAR2B, PRKACA, PRKACB, PRKACG, CREB1, CREB3, CREB5, CREB3L1, CREB3L2, CREB3L3, CREB3L4, CREM, ATF1, ATF2, NTRK2, BDNF, BDNF-AS, CAMP

Caption: Mechanistic illustration of rolipram-induced cAMP-PKA activation in the therapeutic of PTSD-like behaviors exacerbated by alcohol exposure. Alcohol exposure together with later SPS&FS trauma stimulation promoted cAMP hydrolysis, downregulated the activity of PKA-CREB-BDNF-TrkB signaling, resulting in aberrant expression of the key synaptic protein AMPA with NMDA receptor subunits, PSD95 and Synaptophysin, and this synaptic impairment exacerbated fear and anxiety-like behavior in PTSD mice to induce AUD-related behaviors. Following Rolipram administration, the PKA-CREB-BDNF-TrkB signaling pathway was activated, leading to the upregulation and downregulation of synaptic-associated proteins. This activation enhanced synaptic structure and function, as well as dendritic spine complexity, thereby ameliorating fear extinction deficits and anxiety-like behaviors in PTSD mice with alcohol exposure. Additionally, it reduced ethanol intake and alcohol preference in mice during subsequent alcohol re-.exposure
